Reaction: L-Cysteine + Oxygen <=> (Z)-(2-Aminovinyl)sulfanolate + CO2 + H2O
KEGG reaction R13405

Equation
L-Cysteine + Oxygen <=> (Z)-(2-Aminovinyl)sulfanolate + CO2 + H2O

Compounds
- H2O (C00001, H2O)
- Oxygen (C00007, O2)
- CO2 (C00011, CO2)
- L-Cysteine (C00097, C3H7NO2S)
- (Z)-(2-Aminovinyl)sulfanolate (C22976)

Enzymes
- 2-oxoethane-1-sulfonamide synthase (EC 1.13.11.95)

Comment
- the first step of three-step reaction (see R13404, R13405+R13406+R13407)
